Lipid IV(A) biosynthesis in Burkholderia mallei (strain NCTC 10247)

Class: Glycolipid biosynthesis

Sub-pathway: lipid IV(A) from (3R)-3-hydroxytetradecanoyl-[acyl-carrier-protein] and UDP-N-acetyl-alpha-D-glucosamine
Step 1 of 6: Acyl-[acyl-carrier-protein]--UDP-N-acetylglucosamine O-acyltransferase, gene lpxA (BMA10247_1315), UniProt A3MKT0, EC 2.3.1.129
  a (3R)-hydroxyacyl-[ACP] + UDP-N-acetyl-alpha-D-glucosamine = a UDP-3-O-[(3R)-3-hydroxyacyl]-N-acetyl-alpha-D-glucosamine + holo-[ACP] [RHEA:67812]
  Location: Cytoplasm
  Evidence for the pathway: by sequence model
Step 2 of 6: UDP-3-O-acyl-N-acetylglucosamine deacetylase, gene lpxC (BMA10247_3240), UniProt A3MR71, EC 3.5.1.108
  a UDP-3-O-[(3R)-3-hydroxyacyl]-N-acetyl-alpha-D-glucosamine + H2O = a UDP-3-O-[(3R)-3-hydroxyacyl]-alpha-D-glucosamine + acetate [RHEA:67816]
  Cofactors: Zn(2+)
  Function: Catalyzes the hydrolysis of UDP-3-O-myristoyl-N-acetylglucosamine to form UDP-3-O-myristoylglucosamine and acetate, the committed step in lipid A biosynthesis.
  Evidence for the pathway: by sequence model
